Organism: Parasynechococcus marenigrum (strain WH8102)

Member: tRNA (guanine-N(7)-)-methyltransferase, gene trmB (SYNW0285), UniProt Q7U9H3, EC 2.1.1.33
  guanosine(46) in tRNA + S-adenosyl-L-methionine = N(7)-methylguanosine(46) in tRNA + S-adenosyl-L-homocysteine [RHEA:42708]
  Function: Catalyzes the formation of N(7)-methylguanine at position 46 (m7G46) in tRNA.
  Evidence for the pathway: by sequence model

Pathway: N(7)-methylguanine-tRNA biosynthesis (trna modification) in Parasynechococcus marenigrum (strain WH8102).
